NrdR regulon
Silicibacter TM1040, RegPrecise 3

Biological process: Deoxyribonucleotide biosynthesis
Effector: Deoxyribonucleotides
Regulator family: NrdR
Regulator locus tag: TM1040_2136
Regulog: NrdR - Rhodobacterales
Regulator type: Transcription factor
Regulation mode: repressor
Size: 1 genes in 1 operons
Method: comparative genomics reconstruction; positions are relative to the first gene's start codon

Regulated operons:
- nrdJ. Site: CCACAAGATCTAGTTG at -204 (score 4.5). Genes: nrdJ (TM1040_1151): Ribonucleotide reductase of class II (coenzyme B12-dependent) (EC 1.17.4.1).
